ATF6: innate immunity interactions
Curated in InnateDB. Organism: Homo sapiens.

- APP physically associates with ATF6 (physical association). protein array, PMID 21832049
- ATF6 physically associats with the XBP1 promoter (physical association; XBP1 DNA). chromatin immunoprecipitation assay, chondrocyte, articular cartilage, PMID 24269637
- ATF6 physically associats with the XBP1 promoter (physical association; XBP1 DNA). chromatin immunoprecipitation assay, chondrocyte, cartilage, PMID 24269637
- ATF6 physically associats with the XBP1 promoter (physical association; XBP1 DNA). electrophoretic mobility shift assay, chondrocyte, cartilage, PMID 24269637